Relations of Homo sapiens PIK3R5 in Recon X, through Pathway Commons
These relations were computed from reaction records, so a cited paper may support only one of the underlying steps.

PIK3R5 catalyses a step that follows the step catalysed by CDIPT [PMID 2425833, 7624799, 7628435, 7713498, 8246984, 9113989 and 3 more]; INPP5B [PMID 1718960, 7624799, 7713498, 7721860, 7761412, 8246984 and 6 more]; INPP5E [PMID 7624799, 7713498, 7721860, 7761412, 8246984, 9113989 and 5 more]; OCRL [PMID 7624799, 7713498, 7721860, 7761412, 8246984, 9113989 and 5 more]; PI4K2A [PMID 164238, 2174051, 7624799, 7713498, 8246984, 8662589 and 23 more]; PI4KB [PMID 164238, 2174051, 7624799, 7713498, 8246984, 8662589 and 11 more]; PIK3C2A [PMID 9043658, 9211928, 10358929, 11493657]; PIK3C2B [PMID 9043658, 9211928, 10358929, 11493657]; PIK3C2G [PMID 9043658, 9211928, 10358929, 11493657]; PIK3C3 [PMID 9043658, 9211928, 10358929, 11493657]; PIK3CA [PMID 9043658, 9211928, 10358929, 11493657]; PIP4K2A [PMID 164238, 1374684, 1381348, 2174051, 2466336, 2538472 and 128 more]; PIP4K2B [PMID 164238, 1374684, 1381348, 2174051, 2466336, 2833705 and 127 more]; PIP4K2C [PMID 164238, 1374684, 1381348, 2174051, 2466336, 2833705 and 127 more]; PIP5K1A [PMID 164238, 1374684, 1381348, 2170402, 2174051, 2466336 and 139 more]; PIP5K1B [PMID 164238, 1374684, 1381348, 2174051, 2466336, 2833705 and 139 more]; PIP5K1C [PMID 164238, 1374684, 1381348, 2174051, 2466336, 2833705 and 139 more]; PLD2 [PMID 3135804, 7624799, 7628435, 7713498, 8246984, 9113989 and 3 more]; SYNJ1 [PMID 7624799, 7713498, 7721860, 7761412, 8246984, 8552192 and 25 more]; SYNJ2 [PMID 7624799, 7713498, 7721860, 7761412, 8246984, 9113989 and 25 more].
PIK3R5 catalyses a step that precedes the step catalysed by INPP5A [PMID 2174051, 7624799, 7713498, 8246984, 9113989, 10358929 and 2 more]; INPP5B [PMID 1718960, 2174051, 7624799, 7713498, 8246984, 9113989 and 3 more]; INPP5D [PMID 1374684, 1381348, 2174051, 2466336, 2833705, 7543144 and 130 more]; INPP5E [PMID 2174051, 7624799, 7713498, 8246984, 9113989, 10358929 and 3 more]; INPPL1 [PMID 1374684, 1381348, 2174051, 2466336, 2833705, 7543144 and 131 more]; PI4K2A [PMID 7624799, 7628435, 7713498, 8246984, 9113989, 9211928 and 5 more]; PI4KB [PMID 7624799, 7628435, 7713498, 8246984, 9113989, 9211928 and 5 more]; PIP4K2A [PMID 7624799, 7628435, 7713498, 8246984, 9113989, 9211928 and 6 more]; PIP4K2B [PMID 7624799, 7628435, 7713498, 8246984, 9113989, 9211928 and 6 more]; PIP4K2C [PMID 7624799, 7628435, 7713498, 8246984, 9113989, 9211928 and 6 more]; PIP5K1A [PMID 1850246, 1851250, 2174884, 7624799, 7628435, 7713498 and 26 more]; PIP5K1B [PMID 1850246, 1851250, 2174884, 7624799, 7628435, 7713498 and 26 more]; PIP5K1C [PMID 1850246, 1851250, 2174884, 7624799, 7628435, 7713498 and 26 more]; SYNJ1 [PMID 2174051, 7624799, 7713498, 8246984, 8552192, 9113989 and 3 more]; SYNJ2 [PMID 2174051, 7624799, 7713498, 8246984, 9113989, 9388224 and 3 more].
PIK3R5 controls consumption of 1-phosphatidyl-1D-myo-inositol 4,5-bisphosphate [PMID 2174051, 7624799, 7713498, 8246984, 9113989, 12507995 and 1 more]; 1-phosphatidyl-1D-myo-inositol 4-phosphate(3-) [PMID 7624799, 7713498, 8246984, 9113989, 9337861, 9830063 and 1 more]; 1-phosphatidyl-1D-myo-inositol 5-phosphate(3-) [PMID 10358929]; 1-phosphatidyl-1D-myo-inositol(1-) [PMID 7624799, 7628435, 7713498, 8246984, 9113989, 9337861 and 2 more].
PIK3R5 controls production of 1-phosphatidyl-1D-myo-inositol 3,4,5-trisphosphate(7-) [PMID 1374684, 1381348, 2174051, 2466336, 2833705, 7543144 and 118 more]; 1-phosphatidyl-1D-myo-inositol 3,4-bisphosphate(5-) [PMID 7624799, 7713498, 8246984, 9113989, 9337861, 9830063 and 1 more]; 1-phosphatidyl-1D-myo-inositol 3,5-bisphosphate(5-) [PMID 10358929]; 1-phosphatidyl-1D-myo-inositol 3-phosphate(3-) [PMID 7624799, 7628435, 7713498, 8246984, 9113989, 9337861 and 2 more].
PIK3R5 is in a complex with PIK3CG [PMID 10358071, 14681455, 20379207, 24587488].